MIR4257 (Homo sapiens): relations recorded in Comparative Toxicogenomics Database

MIR4257 is affected by cyclosporin A [PMID 27989131]; valproic acid [PMID 29154799].